1-hexadecanoyl-sn-glycero-3-phospho-(1D-myo-inositol) + (9Z)-octadecenoyl-CoA = 1-hexadecanoyl-2-(9Z-octadecenoyl)-sn-glycero-3-phospho-(1D-myo-inositol) + CoA
Rhea reaction RHEA:35879

Left side:
- 1-hexadecanoyl-sn-glycero-3-phospho-(1D-myo-inositol) [1-hexadecanoyl-sn--glycero-3-phospho-D-myo-inositol(1−)]: CHEBI:72833; formula C25H48O12P, charge -1; SMILES CCCCCCCCCCCCCCCC(=O)OC[C@@H](O)COP(=O)([O-])O[C@@H]1[C@H](O)[C@H](O)[C@@H](O)[C@H](O)[C@H]1O
- (9Z)-octadecenoyl-CoA [oleoyl-CoA(4−)]: CHEBI:57387; formula C39H64N7O17P3S, charge -4; SMILES CCCCCCCC/C=C\CCCCCCCC(=O)SCCNC(=O)CCNC(=O)[C@H](O)C(C)(C)COP(=O)([O-])OP(=O)([O-])OC[C@H]1O[C@@H](n2cnc3c(N)ncnc32)[C@H](O)[C@@H]1OP(=O)([O-])[O-]
Right side:
- 1-hexadecanoyl-2-(9Z-octadecenoyl)-sn-glycero-3-phospho-(1D-myo-inositol) [1-hexadecanoyl-2-(9Z-octadecenoyl)-sn-glycero-3-phospho-D-myo-inositol(1−)]: CHEBI:72837; formula C43H80O13P, charge -1; SMILES CCCCCCCC/C=C\CCCCCCCC(=O)O[C@H](COC(=O)CCCCCCCCCCCCCCC)COP(=O)([O-])O[C@@H]1[C@H](O)[C@H](O)[C@@H](O)[C@H](O)[C@H]1O
- CoA [coenzyme A(4−)]: CHEBI:57287; formula C21H32N7O16P3S, charge -4; SMILES CC(C)(COP(=O)([O-])OP(=O)([O-])OC[C@H]1O[C@@H](n2cnc3c(N)ncnc32)[C@H](O)[C@@H]1OP(=O)([O-])[O-])[C@@H](O)C(=O)NCCC(=O)NCCS
Reaction SMILES (left to right): CCCCCCCCCCCCCCCC(=O)OC[C@@H](O)COP(=O)([O-])O[C@@H]1[C@H](O)[C@H](O)[C@@H](O)[C@H](O)[C@H]1O.CCCCCCCC/C=C\CCCCCCCC(=O)SCCNC(=O)CCNC(=O)[C@H](O)C(C)(C)COP(=O)([O-])OP(=O)([O-])OC[C@H]1O[C@@H](N2C=NC3=C2N=CN=C3N)[C@H](O)[C@@H]1OP(=O)([O-])[O-]>>CCCCCCCC/C=C\CCCCCCCC(=O)O[C@H](COC(=O)CCCCCCCCCCCCCCC)COP(=O)([O-])O[C@@H]1[C@H](O)[C@H](O)[C@@H](O)[C@H](O)[C@H]1O.CC(C)(COP(=O)([O-])OP(=O)([O-])OC[C@H]1O[C@@H](N2C=NC3=C2N=CN=C3N)[C@H](O)[C@@H]1OP(=O)([O-])[O-])[C@@H](O)C(=O)NCCC(=O)NCCS
Status: approved, chemically balanced.
Specific form of: a 1-acyl-sn-glycero-3-phospho-(1D-myo-inositol) + (9Z)-octadecenoyl-CoA = a 1-acyl-2-(9Z-octadecenoyl)-sn-glycero-3-phospho-(1D-myo-inositol) + CoA (RHEA:37623)

Enzymes curated in Swiss-Prot (4 proteins, 4 organisms):
- Homo sapiens (Human): LCLAT1, Lysocardiolipin acyltransferase 1 (Q6UWP7; physiological direction left-to-right; experimental; PMID:19075029)
- Danio rerio (Zebrafish) (Brachydanio rerio): lclat1, Lysocardiolipin acyltransferase 1 (Q6NYV8; physiological direction left-to-right; by similarity)
- Gallus gallus (Chicken): LCLAT1, Lysocardiolipin acyltransferase 1 (Q5F3X0; physiological direction left-to-right; by similarity)
- Mus musculus (Mouse): Lclat1, Lysocardiolipin acyltransferase 1 (Q3UN02; physiological direction left-to-right; by similarity)

Literature: PMID:19075029
